Notch signalling pathway upon activation, Notch receptors release signal-transducing Notch intracellular domain (NICD), which moves into the nucleus where it interacts with CSL nuclear proteins, forming CSL-NICD transcriptional complex
Exploring resveratrol’s inhibitory potential on lung cancer stem cells: a scoping review of mechanistic pathways across cancer models. Alisa Raihana Saiful Hakim, et al. Med Oncol. 2025 Jul 10;42(8). PMC12245983, F4

Notch signalling pathway upon activation, Notch receptors release signal-transducing Notch intracellular domain (NICD), which moves into the nucleus where it interacts with CSL nuclear proteins, forming CSL-NICD transcriptional complex. this results in the expression of genes HEY1 and HES1

Possible Homo sapiens genes, matched automatically to the figure's text: NOTCH1, HEY1, HES1
